PIH1D1
Organism: Homo sapiens

Complexes listed under this subunit:
PIH1D1 x2 [PDB; PDB:4psf, PDB:8bdu]
PIH1D1 x2, TELO2 x2 [PDB; PDB:4psi]